NOL11: innate immunity interactions
Curated in InnateDB. Organism: Homo sapiens.

- RNF2 interacts with NOL11 (physical association). anti bait coimmunoprecipitation, epithelial cell, prostate gland, PMID 24457600; affinity chromatography technology, PMID 24457600